Pathway: selenocysteinyl-tRNA(Sec) biosynthesis
Organism: Nostoc punctiforme (strain ATCC 29133 / PCC 73102)

Class: Aminoacyl-tRNA biosynthesis

Sub-pathway: L-seryl-tRNA(Sec) from L-serine and tRNA(Sec)
Step 1 of 1: Serine--tRNA ligase, gene serS (Npun_F4034), UniProt B2J6K8, EC 6.1.1.11
  tRNA(Ser) + L-serine + ATP = L-seryl-tRNA(Ser) + AMP + diphosphate + H(+) [RHEA:12292]
  tRNA(Sec) + L-serine + ATP = L-seryl-tRNA(Sec) + AMP + diphosphate + H(+) [RHEA:42580]
  Location: Cytoplasm
  Evidence for the pathway: by sequence model
